Automatic matches of the figure's words to Homo sapiens gene names (unchecked): BCL2, WFS1, ATF6, ATF4, EIF2A, UBE4B, MAP3K5, CRYAB, HSPA4L, DNAJA1, TRAF2, HSPA5, DNAJB11, HYOU1, HSP90B1

Caption: Heat stress affects the pathway of protein processing in the endoplasmic reticulum in B. aeruginosa. Temperature stress (HS12 and HS24) affects the protein folding process, and heat shock proteins are involved as important components in the process of recognition and degradation of misfolded/unfolded proteins. Red arrows represent the up-regulation of genes in B. aeruginosa by heat stress, and green arrows represent the down-regulation of genes
Paper: The high-quality genome of Bellamya aeruginosa reveals the molecular mechanisms underlying its remarkable stress resistance. Gang Wang, et al. BMC Biol. 2025;23(NA). PMC12482684, F7
Pathway figure: Heat stress affects the pathway of protein processing in the endoplasmic reticulum in B
